Organism: Homo sapiens
Category: Drug Action

Summary:
Felodipine is a medication used to treat hypertension (high blood pressure). Untreated hypertension can lead to a heart attack, heart disease or stroke. High sodium intake can contribute to hypertension. Felodipine works by blocking calcium channels in vascular smooth muscle cells, stabilizing these voltage-gated L-type calcium channels, which will stop calcium-dependent myocyte vasoconstriction. This widens the blood vessels, allowing for more blood to pass through, lowering blood pressure. When used to treat angina, felodipine acts through improving the amount of blood pumping to the heart. Hypertension is a very common condition in North America, and can be managed with medication, diet and a healthy lifestyle. This pathway depicts the pharmacological action of felodipine on arterial smooth muscle cells. Felodipine decreases arterial smooth muscle contractility and subsequent vasoconstriction by inhibiting the influx of calcium ions through L-type calcium channels. Calcium ions entering the cell through these channels bind to calmodulin. Calcium-bound calmodulin then binds to and activates myosin light chain kinase (MLCK). Activated MLCK catalyzes the phosphorylation of the regulatory light chain subunit of myosin, a key step in muscle contraction. Signal amplification is achieved by calcium-induced calcium release from the sarcoplasmic reticulum through ryanodine receptors. Inhibition of the initial influx of calcium decreases the contractile activity of arterial smooth muscle cells and results in vasodilation. The vasodilatory effects of felodipine result in an overall decrease in blood pressure. Felodipine may be used to treat mild to moderate essential hypertension. .

Reactions:
1. Transport: 3 Sodium [Extracellular Space] + Calcium [Cytosol] => Calcium [Extracellular Space] + 3 Sodium [Cytosol]; transporter: Sodium/calcium exchanger 1 (SLC8A1)
2. Transport: Potassium [Cytosol] => Potassium [Extracellular Space]; transporter: Potassium channel subfamily K member 1 (KCNK1), ATP-sensitive inward rectifier potassium channel (IKATP) (KCNJ8, ABCC8, KCNJ11, ABCC9), Voltage-gated rapid delayed rectifying potassium channel (IKr) (KCNE2, KCNH2, ALG10B), Inward rectifier potassium channel (IK1) (KCNJ2, KCNJ4), Voltage-gated slow delayed rectifying potassium channel (IK5) (KCNQ1, KCNE1), Voltage-gated ultra rapid delayed rectifying potassium channel (DLG1, KCNA5), Voltage-gated rapidly activating transient outward delayed rectifying potassium channel (IKto) (KCNIP2, KCND3), Acetylcholine-activated potassium channel (IKACh) (KCNJ5, KCNJ3)
3. Transport: Sodium [Extracellular Space] + Potassium [Cytosol] => Sodium [Cytosol] + Potassium [Extracellular Space]; transporter: Potassium/sodium hyperpolarization-activated cyclic nucleotide-gated channel 4 (HCN4)
4. Transport: 3 Sodium [Cytosol] + 2 Potassium [Extracellular Space] => 3 Sodium [Extracellular Space] + 2 Potassium [Cytosol]; transporter: Sodium/potassium ATPase (ATP1B2, ATP1A1, ATP1B1, FXYD2, ATP1A4, ATP1A2, ATP1B3, ATP1A3)
5. Transport: Sodium [Extracellular Space] => Sodium [Cytosol]; transporter: Voltage-gated sodium channel (INa) (SCN5A, SNTB1, SNTB2, SNTA1)
6. Transport: Calcium [Extracellular Space] => Calcium [Cytosol]; transporter: Voltage-gated T-type calcium channel (ICaT) (CACNA1G, CACNA1H), Voltage-depenent L-type calcium channel (CACNA2D2, CACNB1, CACNA1C)
7. Transport: Calcium [Cytosol] => Calcium [sarcoplasmic reticulum]; transporter: Ryanodine receptor 2 (RYR2)
8. Adenosine triphosphate [Cardiomyocyte, Cytosol] + Water [Cardiomyocyte, Cytosol] + Calcium [Cardiomyocyte, Cytosol] => Adenosine diphosphate [Cardiomyocyte, Cytosol] + Phosphate [Cardiomyocyte, Cytosol] + Calcium [Cardiomyocyte, sarcoplasmic reticulum]; enzyme: Sarcoplasmic/endoplasmic reticulum calcium ATPase 2 (ATP2A2) in sarcoplasmic reticulum; EC 3.6.3.8
9. Troponin + Calcium => Calcium_Troponin; in Cytoplasm
10. Felodipine => Voltage-depenent L-type calcium channel (CACNA2D2, CACNA1C, CACNB1); in Cell Membrane

Regulation:
Activation (+): cAMP-dependent protein kinase catalytic subunit alpha (PRKACA) [Cytosol]; cAMP-dependent protein kinase type I-alpha regulatory subunit (PRKAR1A) [Cytosol]; G-protein signalling cascade; Beta-1 adrenergic receptor (ADRB1) [Cell Membrane]
Activation (+): cAMP-dependent protein kinase catalytic subunit alpha (PRKACA) [Cytosol]; cAMP-dependent protein kinase catalytic subunit alpha activates Voltage-depenent L-type calcium channel; Voltage-depenent L-type calcium channel (CACNA2D2, CACNA1C, CACNB1) [Cell Membrane]
Activation (+): cAMP-dependent protein kinase catalytic subunit alpha (PRKACA) [Cytosol]; cAMP-dependent protein kinase catalytic subunit alpha activates Ryanodine receptor 2; Ryanodine receptor 2 (RYR2) [sarcoplasmic reticulum]
Activation (+): Calcium [Cytosol]; Calcium activates Ryanodine receptor 2; Ryanodine receptor 2 (RYR2) [sarcoplasmic reticulum]
Activation (+): G-protein signalling cascade; Muscarinic acetylcholine receptor M2 (CHRM2) [Cell Membrane]; Acetylcholine-activated potassium channel (IKACh) (KCNJ5, KCNJ3)
Inhibition (-): Cardiac phospholamban inhibits Sarcoplasmic/endoplasmic reticulum calcium ATPase 2; Sarcoplasmic/endoplasmic reticulum calcium ATPase 2 (ATP2A2); Cardiac phospholamban (PLN) [sarcoplasmic reticulum]
[Calcium:Troponin] activates (+) Tropomyosin (TPM1, TPM2)

Linked pathways:
Muscle Contraction via Tropomyosin; G-protein signalling cascade; Cardiac phospholamban inhibits Sarcoplasmic/endoplasmic reticulum calcium ATPase 2; cAMP-dependent protein kinase catalytic subunit alpha activates Voltage-depenent L-type calcium channel; cAMP-dependent protein kinase catalytic subunit alpha activates Ryanodine receptor 2; Calcium activates Ryanodine receptor 2

Proteins:
Sodium/potassium-transporting ATPase subunit alpha-3 (ATP1A3, P13637); Ryanodine receptor 2 (RYR2, Q92736); ATP-binding cassette sub-family C member 8 (ABCC8, Q09428); Sodium channel protein type 5 subunit alpha (SCN5A, Q14524); ATPase, (Na+)/K+ transporting, beta 4 polypeptide (B7ZKV8); Sodium/potassium-transporting ATPase subunit gamma (FXYD2, P54710); Beta-1-syntrophin (SNTB1, Q13884); Troponin; ATP-binding cassette sub-family C member 9 (ABCC9, O60706); Sodium/potassium-transporting ATPase subunit beta-3 (ATP1B3, P54709); Potassium voltage-gated channel subfamily A member 5 (KCNA5, P22460); Disks large homolog 1 (DLG1, Q12959); Sarcoplasmic/endoplasmic reticulum calcium ATPase 2 (ATP2A2, P16615); Sodium/calcium exchanger 1 (SLC8A1, P32418); Inward rectifier potassium channel 2 (KCNJ2, P63252); Muscarinic acetylcholine receptor M2 (CHRM2, P08172); cAMP-dependent protein kinase catalytic subunit alpha (PRKACA, P17612); Sodium/potassium-transporting ATPase subunit beta-1 (ATP1B1, P05026); Sodium/potassium-transporting ATPase subunit beta-2 (ATP1B2, P14415); Voltage-dependent L-type calcium channel subunit alpha-1C (CACNA1C, Q13936); Potassium voltage-gated channel subfamily H member 2 (KCNH2, Q12809); Beta-2-syntrophin (SNTB2, Q13425); Alpha-1-syntrophin (SNTA1, Q13424); Potassium voltage-gated channel subfamily KQT member 1 (KCNQ1, P51787); Sodium/potassium-transporting ATPase subunit alpha-4 (ATP1A4, Q13733); Cardiac phospholamban (PLN, P26678); Potassium/sodium hyperpolarization-activated cyclic nucleotide-gated channel 4 (HCN4, Q9Y3Q4); Sodium/potassium-transporting ATPase subunit alpha-1 (ATP1A1, P05023); Voltage-dependent calcium channel subunit alpha-2/delta-2 (CACNA2D2, Q9NY47); Voltage-dependent T-type calcium channel subunit alpha-1G (CACNA1G, O43497); ATP-sensitive inward rectifier potassium channel 11 (KCNJ11, Q14654); Voltage-dependent T-type calcium channel subunit alpha-1H (CACNA1H, O95180); Voltage-dependent L-type calcium channel subunit beta-1 (CACNB1, Q02641); Beta-1 adrenergic receptor (ADRB1, P08588); cAMP-dependent protein kinase type I-alpha regulatory subunit (PRKAR1A, P10644); Potassium voltage-gated channel subfamily E member 1 (KCNE1, P15382); Kv channel-interacting protein 2 (KCNIP2, Q9NS61); Potassium voltage-gated channel subfamily E member 2 (KCNE2, Q9Y6J6); G protein-activated inward rectifier potassium channel 1 (KCNJ3, P48549); G protein-activated inward rectifier potassium channel 4 (KCNJ5, P48544); Inward rectifier potassium channel 4 (KCNJ4, P48050); Potassium voltage-gated channel subfamily D member 3 (KCND3, Q9UK17); Potassium channel subfamily K member 1 (KCNK1, O00180); Sodium/potassium-transporting ATPase subunit alpha-2 (ATP1A2, P50993); ATP-sensitive inward rectifier potassium channel 8 (KCNJ8, Q15842); Putative Dol-P-Glc:Glc(2)Man(9)GlcNAc(2)-PP-Dol alpha-1,2-glucosyltransferase (ALG10B, Q5I7T1); Tropomyosin beta chain (TPM2, P07951); Tropomyosin alpha-1 chain (TPM1, P09493)

Metabolites:
Adenosine diphosphate; Adenosine triphosphate; Calcium; Felodipine; Phosphate; Potassium; Sodium; Water

References:
PMID 1316612, PMID 8392192, PMID 7959794, PMID 9880589, PMID 10766861, PMID 10762351, PMID 1385409, PMID 1309651, PMID 7916667, PMID 2430951, PMID 7536695, PMID 14702039

Pathway: Felodipine Action Pathway (SMP0000377, PW000392)